GMFB: innate immunity interactions
Curated in InnateDB. Organism: Homo sapiens.

- GMFB interacts with CREB1 (physical association; GMFB dna). chromatin immunoprecipitation array, lymphocyte, chronic myeloid leukemia cell line, PMID 18160048
- GMFB interacts with ELAVL1 (physical association; GMFB rna). anti bait coimmunoprecipitation, epithelial cell, cervical cancer cell line, PMID 19322201
- GMFB interacts with LYL1 (physical association; GMFB dna). chromatin immunoprecipitation array, lymphocyte, chronic myeloid leukemia cell line, PMID 18160048